perfluorobutyric acid
Oryzias latipes, Comparative Toxicogenomics Database, MeSH C033094

Effects on cell and tissue processes:
- perfluorobutyric acid affects swim bladder inflation, in Air Sacs (PMID 31066087)
